Curated chemical-gene interactions, Comparative Toxicogenomics Database
Organism: Mus musculus

The compound results in increased expression of mRNA:
- Aacs, Acot1, Acss2, Afp, Agt, Atf7ip, Cbr2, Cbr3, Cd24a, Cdkn1a, Cyp51, Dbi, Dhcr7, Elovl6, Fbp2, Glrx, Gnptab, Gpd1l, Gstt1, Hk1, Hmgcs1, Id1, Id2, Id3, Idh1, Ifi204, Ifit1, Ifit3, Kcnj16, Klf10, Lpin1, Ly6a, Mfap3l, Mvd, Ngef, Nsdhl, Oasl2, Pank1, Pdk4, Pfkp, Plat, Plk1, Rab32, Recql4, Rhob, Scd2, Slc17a1, Slc37a4, St6gal1, Tinag, Tlr1, Trpv4, Txnip, Uqcrh, Vegfd, Vnn1, Zfp467 (PMID 17178593)
- Atf4, Ddit3, Hspa5, Ostn (PMID 30602124)
- Adipoq, Fabp4, Pparg (PMID 15694357)
- Acan (PMID 16872674)

The compound results in decreased expression of mRNA:
- Acox2, Ahi1, Alg12, Atf3, Atf6, Atp2a2, Bdnf, Calr, Casp4, Ddit3, Dnajb11, Dnajb9, Dnajc3, Edem1, Eprs1, Fkbp11, Gnpnat1, H2-T13, Herpud1, Hoxa1, Hsp90b1, Hspa5, Hyou1, Igfbp4, Lcn2, Mettl1, Nucb2, Ogt, Orc2, Oxr1, Pdia4, Pdia6, Piga, Ppm1a, Ppp1r15a, Rbm39, Rnd1, Sgk1, Slc2a6, Srsf3 (PMID 17178593)
- Bmal1, Clock (PMID 24442997)

The compound results in increased expression of protein:
- Atf4, Atf6, Ddit3, Hspa5 (PMID 30602124)
- Txnip (PMID 17178593)

The compound results in decreased secretion of protein:
- Ifng, Il2, Il4, Il5, Tnf (PMID 14507305)

The compound results in decreased expression of protein:
- Bmal1, Clock (PMID 24442997)
- Fn1, Txn1 (PMID 17178593)

The compound results in increased phosphorylation of protein:
- Eif2s1 (PMID 30602124)

The compound analog results in increased expression of mRNA:
- Gclc (PMID 21825963)

The compound results in increased expression of protein alternative form:
- Xbp1 (PMID 30602124)

The compound results in increased splicing of mRNA:
- Xbp1 (PMID 30602124)

Interactions in context:
- the compound inhibits the reaction [INS1 protein results in increased phosphorylation of AKT1 protein] (PMID 30602124)
- OSTN protein affects the reaction [the compound inhibits the reaction [INS1 protein results in increased phosphorylation of AKT1 protein]] (PMID 30602124)
- INS1 inhibits the reaction [[Streptozocin co-treated with APOE mutant form] results in increased abundance of the compound] (PMID 16380481)
- [Streptozocin co-treated with APOE mutant form] results in increased abundance of the compound (PMID 16380481)
- 4-phenylbutyric acid inhibits the reaction [the compound results in increased expression of ATF4 mRNA] (PMID 30602124)
- 4-phenylbutyric acid inhibits the reaction [the compound results in increased expression of ATF4 protein] (PMID 30602124)
- EIF2AK3 protein affects the reaction [the compound results in increased expression of ATF4 mRNA] (PMID 30602124)
- GSK2656157 inhibits the reaction [the compound results in increased expression of ATF4 mRNA] (PMID 30602124)
- ATF6 protein affects the reaction [the compound results in increased expression of OSTN mRNA] (PMID 30602124)
- the compound inhibits the reaction [Lipopolysaccharides results in increased expression of CXCL10 mRNA] (PMID 20737476)
- 4-phenylbutyric acid inhibits the reaction [the compound results in increased expression of DDIT3 mRNA] (PMID 30602124)
- 4-phenylbutyric acid inhibits the reaction [the compound results in increased expression of DDIT3 protein] (PMID 30602124)
- EIF2AK3 protein affects the reaction [the compound results in increased expression of OSTN mRNA] (PMID 30602124)
- EIF2AK3 protein affects the reaction [the compound results in increased phosphorylation of EIF2S1 protein] (PMID 30602124)
- 4-phenylbutyric acid inhibits the reaction [the compound results in increased phosphorylation of EIF2S1 protein] (PMID 30602124)
- GSK2656157 inhibits the reaction [the compound results in increased phosphorylation of EIF2S1 protein] (PMID 30602124)
- ERN1 protein affects the reaction [the compound results in increased expression of OSTN mRNA] (PMID 30602124)
- ERN1 protein affects the reaction [the compound results in increased splicing of XBP1 mRNA] (PMID 30602124)
- the compound analog inhibits the reaction [Buthionine Sulfoximine results in increased expression of FOS mRNA] (PMID 21825963)
- 4-phenylbutyric acid inhibits the reaction [the compound results in increased expression of HSPA5 mRNA] (PMID 30602124)
- 4-phenylbutyric acid inhibits the reaction [the compound results in increased expression of HSPA5 protein] (PMID 30602124)
- the compound analog inhibits the reaction [Lipopolysaccharides results in increased expression of IKBKB protein] (PMID 18786831)
- the compound analog inhibits the reaction [Lipopolysaccharides results in increased expression of and results in increased secretion of IL1B protein] (PMID 18786831)
- the compound inhibits the reaction [Lipopolysaccharides results in increased expression of IL1B mRNA] (PMID 20737476)
- the compound analog inhibits the reaction [Lipopolysaccharides results in increased expression of and results in increased secretion of IL6 protein] (PMID 18786831)
- the compound inhibits the reaction [Lipopolysaccharides results in increased expression of IL6 mRNA] (PMID 20737476)
- the compound inhibits the reaction [INS1 protein results in increased uptake of 2-(N-(7-nitrobenz-2-oxa-1,3-diazol-4-yl)amino)-2-deoxyglucose] (PMID 30602124)
- [INS1 protein co-treated with the compound] results in increased expression of OSTN mRNA (PMID 30602124)
- OSTN protein affects the reaction [the compound inhibits the reaction [INS1 protein results in increased uptake of 2-(N-(7-nitrobenz-2-oxa-1,3-diazol-4-yl)amino)-2-deoxyglucose]] (PMID 30602124)
- the compound inhibits the reaction [Lipopolysaccharides results in increased expression of IRF1 mRNA] (PMID 20737476)
- the compound analog inhibits the reaction [Buthionine Sulfoximine results in increased expression of JUN mRNA] (PMID 21825963)
- TXNIP promotes the reaction [the compound results in increased expression of LAMB1 mRNA] (PMID 17178593)
- TXNIP promotes the reaction [the compound results in increased expression of LAMC1 mRNA] (PMID 17178593)
- the compound analog inhibits the reaction [Lipopolysaccharides results in increased expression of NFKB1 protein] (PMID 18205790)
- the compound analog inhibits the reaction [Lipopolysaccharides results in increased expression of NFKBIA protein modified form] (PMID 18205790)
- the compound inhibits the reaction [Lipopolysaccharides results in increased phosphorylation of NFKBIA protein] (PMID 19098112)
- the compound analog inhibits the reaction [Lipopolysaccharides results in increased expression of NOS2 mRNA] (PMID 17440993, 18205790)
- the compound analog inhibits the reaction [Lipopolysaccharides results in increased expression of NOS2 protein] (PMID 17440993, 18205790)
- the compound inhibits the reaction [Lipopolysaccharides promotes the reaction [RELA protein binds to NOS2 promoter]] (PMID 20737476)
- the compound inhibits the reaction [Lipopolysaccharides results in increased expression of NOS2 mRNA] (PMID 20737476)
- the compound inhibits the reaction [Lipopolysaccharides results in increased expression of NOS2 protein] (PMID 19098112, 20737476)
- 4-methylumbelliferone 8-carbaldehyde inhibits the reaction [the compound results in increased expression of OSTN mRNA] (PMID 30602124)
- 4-phenylbutyric acid inhibits the reaction [the compound results in increased expression of OSTN mRNA] (PMID 30602124)
- GSK2656157 inhibits the reaction [the compound results in increased expression of OSTN mRNA] (PMID 30602124)
- the compound analog inhibits the reaction [Lipopolysaccharides results in increased expression of PTGS2 mRNA] (PMID 17440993, 18205790)
- the compound analog inhibits the reaction [Lipopolysaccharides results in increased expression of PTGS2 protein] (PMID 17440993, 18205790)
- the compound inhibits the reaction [Lipopolysaccharides results in increased expression of PTGS2 mRNA] (PMID 20737476)
- the compound inhibits the reaction [Lipopolysaccharides results in increased expression of PTGS2 protein] (PMID 20737476)
- the compound inhibits the reaction [[Lipopolysaccharides results in increased expression of PTGS2 protein] which results in increased secretion of Dinoprostone] (PMID 20737476)
- the compound analog inhibits the reaction [Lipopolysaccharides results in increased expression of RELA protein] (PMID 18205790)
- the compound analog inhibits the reaction [Lipopolysaccharides results in increased localization of RELA protein] (PMID 18786831)
- the compound inhibits the reaction [Lipopolysaccharides results in increased expression of RELA mRNA] (PMID 20737476)
- the compound inhibits the reaction [Lipopolysaccharides results in increased localization of RELA protein] (PMID 20737476)
- the compound inhibits the reaction [SLC2A4 protein results in increased uptake of Glucose] (PMID 19373748)
- Glucose inhibits the reaction [SLC2A4 protein results in increased uptake of the compound] (PMID 19373748)
- SLC2A4 protein results in increased uptake of the compound (PMID 19373748)
- the compound analog inhibits the reaction [Lipopolysaccharides results in increased expression of and results in increased secretion of TNF protein] (PMID 18786831)
- the compound analog inhibits the reaction [Lipopolysaccharides results in increased expression of TNF protein] (PMID 18205790)
- the compound inhibits the reaction [Lipopolysaccharides results in increased expression of TNF mRNA] (PMID 20737476)
- the compound promotes the reaction [TXNIP results in increased abundance of Reactive Oxygen Species] (PMID 17178593)
- 4-methylumbelliferone 8-carbaldehyde affects the reaction [the compound results in increased expression of XBP1 protein alternative form] (PMID 30602124)
- 4-methylumbelliferone 8-carbaldehyde inhibits the reaction [the compound results in increased splicing of XBP1 mRNA] (PMID 30602124)
- 4-phenylbutyric acid inhibits the reaction [the compound results in increased expression of XBP1 protein alternative form] (PMID 30602124)
- 4-phenylbutyric acid inhibits the reaction [the compound results in increased splicing of XBP1 mRNA] (PMID 30602124)

Effects on cell and tissue processes:
- 4-phenylbutyric acid inhibits the reaction [the compound affects glucose homeostasis], in Plasma (PMID 30602124)
- the compound affects glucose homeostasis, in Plasma (PMID 30602124)
- the compound inhibits the reaction [INS1 protein results in increased glycogen biosynthetic process], in Muscle Fibers, Skeletal, Cell Line (PMID 30602124)
- OSTN protein affects the reaction [the compound inhibits the reaction [INS1 protein results in increased glycogen biosynthetic process]], in Muscle Fibers, Skeletal, Cell Line (PMID 30602124)

Compound: Glucosamine (MeSH D005944)
